anhydrocyprinol
Danio rerio, Comparative Toxicogenomics Database, MeSH C023378

Anhydrocyprinol results in increased expression of mRNA:
- abcb5 (PMID 17997857)
